Curated chemical-gene interactions, Comparative Toxicogenomics Database
Organism: Homo sapiens

The compound results in decreased expression of mRNA:
- BCL2 (PMID 12130671)

The compound results in decreased activity of protein:
- KCNH2 (PMID 15671647)

The compound results in increased expression of protein:
- PRL (PMID 8915564)

Interactions in context:
- the compound inhibits the reaction [KCNA10 protein results in increased transport of Potassium] (PMID 10836990)
- the compound inhibits the reaction [KCNH2 protein results in increased transport of Thallium] (PMID 19583963, 21158687)

Effects on cell and tissue processes:
- the compound results in increased apoptotic process, in Retina, Cell Line, Tumor (PMID 12130671)
- [the compound co-treated with Mibefradil] results in decreased cell population proliferation, in Breast, Cell Line, Tumor (PMID 12130671)
- the compound results in decreased cell population proliferation, in Retina, Cell Line, Tumor (PMID 12130671)
- the compound results in decreased cell population proliferation, in Breast, Cell Line, Tumor (PMID 12130671)
- the compound results in decreased xenobiotic metabolic process, in Myocytes, Cardiac, Cell Line (PMID 24021950)
- [the compound results in decreased xenobiotic metabolic process] which results in decreased hydroxylation of Terfenadine, in Myocytes, Cardiac, Cell Line (PMID 24021950)

Compound: Pimozide (MeSH D010868)
